RHEA:67980: beta-zeacarotene = 7,8-dihydro-beta-carotene

Participants:
- beta-zeacarotene [β-zeacarotene]: CHEBI:27533; formula C40H58, charge 0; SMILES CC(C)=CCC/C(C)=C/CC/C(C)=C/C=C/C(C)=C/C=C/C=C(C)/C=C/C=C(C)/C=C/C1=C(C)CCCC1(C)C
- 7,8-dihydro-beta-carotene [7,8-dihydro-β-carotene]: CHEBI:80427; formula C40H58, charge 0; SMILES CC1=C(/C=C/C(C)=C/C=C/C(C)=C/C=C/C=C(C)/C=C/C=C(\C)CCC2=C(C)CCCC2(C)C)C(C)(C)CCC1
Reaction SMILES (left to right): CC(C)=CCC/C(C)=C/CC/C(C)=C/C=C/C(C)=C/C=C/C=C(C)/C=C/C=C(C)/C=C/C1=C(C)CCCC1(C)C>>CC1=C(/C=C/C(C)=C/C=C/C(C)=C/C=C/C=C(C)/C=C/C=C(\C)CCC2=C(C)CCCC2(C)C)C(C)(C)CCC1
Status: approved, chemically balanced.
Cross-references: MetaCyc RXN-19150; KEGG R07856

Enzymes curated in Swiss-Prot (2 proteins, 2 organisms):
- Capsicum annuum (Capsicum pepper): LCY1, Lycopene beta cyclase, chloroplastic/chromoplastic (Q43415; physiological direction left-to-right; experimental; PMID:20460582)
- Pantoea ananas (Erwinia uredovora): crtY, Lycopene beta-cyclase (P21687; physiological direction left-to-right; experimental; PMID:8898919)

Literature: PMID:8898919
